Pathway: selenocysteinyl-tRNA(Sec) biosynthesis
Organism: Zymomonas mobilis subsp. mobilis (strain ATCC 31821 / ZM4 / CP4)

Class: Aminoacyl-tRNA biosynthesis

Sub-pathway: L-seryl-tRNA(Sec) from L-serine and tRNA(Sec)
Step 1 of 1: Serine--tRNA ligase, gene serS (ZMO0986), UniProt Q5NNV0, EC 6.1.1.11
  tRNA(Ser) + L-serine + ATP = L-seryl-tRNA(Ser) + AMP + diphosphate + H(+) [RHEA:12292]
  tRNA(Sec) + L-serine + ATP = L-seryl-tRNA(Sec) + AMP + diphosphate + H(+) [RHEA:42580]
  Location: Cytoplasm
  Function: Catalyzes the attachment of serine to tRNA(Ser). Is also able to aminoacylate tRNA(Sec) with serine, to form the misacylated tRNA L-seryl-tRNA(Sec), which will be further converted into selenocysteinyl-tRNA(Sec).
  Evidence for the pathway: by sequence model
